Ortholog: centromere protein H
KEGG ortholog K11500
Symbol: CENPH

## Functional classification
  KEGG Orthology (KO) > Brite Hierarchies > Protein families: genetic information processing > Chromosome and associated proteins
  Chromosome and associated proteins > Eukaryotic type > Centromeric chromatin formation proteins > Kinetochore proteins > Centromere proteins

## Genes in model organisms
  Homo sapiens (human): CENPH
  Mus musculus (house mouse): Cenph
  Rattus norvegicus (rat): Cenph
  Danio rerio (zebrafish): cenph

## References
  Orthaus S et al. RNAi knockdown of human kinetochore protein CENP-H. Biochem Biophys Res Commun 348:36-46 (2006) doi:10.1016/j.bbrc.2006.06.187
  McClelland SE et al. The CENP-A NAC/CAD kinetochore complex controls chromosome congression and spindle bipolarity. EMBO J 26:5033-47 (2007) doi:10.1038/sj.emboj.7601927
